Equation: pyruvate + phosphate + O2 + H(+) = acetyl phosphate + H2O2 + CO2
Left side:
- pyruvate: CHEBI:15361; formula C3H3O3, charge -1; SMILES CC(=O)C(=O)[O-]
- phosphate [hydrogenphosphate]: CHEBI:43474; formula HO4P, charge -2; SMILES O=P([O-])([O-])O
- O2 [dioxygen]: CHEBI:15379; formula O2, charge 0; SMILES O=O
- H(+) [hydron]: CHEBI:15378; formula H, charge 1; SMILES [H+]
Right side:
- acetyl phosphate [acetyl phosphate(2−)]: CHEBI:22191; formula C2H3O5P, charge -2; SMILES CC(=O)OP(=O)([O-])[O-]
- H2O2 [hydrogen peroxide]: CHEBI:16240; formula H2O2, charge 0; SMILES OO
- CO2 [carbon dioxide]: CHEBI:16526; formula CO2, charge 0; SMILES O=C=O
Reaction SMILES (left to right): CC(=O)C(=O)[O-].O=P([O-])([O-])O.O=O.[H+]>>CC(=O)OP(=O)([O-])[O-].[H]OO[H].O=C=O
Status: approved, chemically balanced.

Enzymes curated in Swiss-Prot (2 proteins, 2 organisms):
- Lactiplantibacillus plantarum (strain ATCC BAA-793 / NCIMB 8826 / WCFS1) (Lactobacillus plantarum): pox5 (P37063; experimental; PMID:10978159, PMID:15794646, PMID:9582325)
- Streptococcus pneumoniae serotype 4 (strain ATCC BAA-334 / TIGR4): spxB (Q54970; by similarity)

Literature: PMID:8438155, PMID:16201755

Enzyme classification: EC 1.2.3.3, pyruvate oxidase
Gene Ontology function: GO:0047112 pyruvate oxidase activity
Cross-references: MetaCyc 1.2.3.3-RXN; M-CSA M0274; KEGG R00207
Rhea entry RHEA:20848.
